# The Staphylococcus Pyogenic Enterotoxin (SPE) Family (TC 1.C.128)

Transporter Classification Database family. Class 1: Channels/Pores; subclass 1.C: Pore-Forming Toxins (Proteins and Peptides).

The Staphylococcus Pyogenic Enterotoxin (SPE) Family Staphylococcal enterotoxin-like W (SElW) is a widely prevalent enterotoxin-like protein that functions as a classical staphylococcal superantigen (SAg) and has been shown to exacerbate infections caused by the S. aureus epidemic clone CC398. Enterotoxin-producing Staphylococcus aureus is a common cause of staphylococcal food poisoning (al Bustan et al. 1996). The presence of genes encoding staphylococcal enterotoxins (SEs), including the classical enterotoxins (sea-see), non-classical enterotoxins (seg-seu), exfoliative toxins (eta-etd) and toxic shock syndrome toxin-1 (tst-1) have been investigated (Wiśniewski et al. 2023). Enterotoxin F may play a role in toxic shock syndrome.(Notermans et al. 1983). Only 5 (SEA to SEE) out of 27 known staphylococcal enterotoxins can be analyzed using commercially available kits. Six genes (seg, sei, sem, sen, seo, and seu), encoding putative and undetectable enterotoxins, are located on the enterotoxin gene cluster (egc), which is part of the Staphylococcus aureus genomic island vSaβ. These enterotoxins are likely involved in staphylococcal food-poisoning outbreaks (Schwendimann et al. 2021). Staphylococcal enterotoxins promote virulence in bacterial keratitis (Johnson et al. 2023). A comprehensive review of toxin diversity, molecular mechanisms, and clinical implications has appeared. This review examines the pathogenic mechanisms of Staphylococcus aureus, emphasizing its toxin-driven virulence factors, including pore-forming toxins, exfoliative toxins, and superantigens. (Di Bella et al. 2025).